Reaction: NADPH + Flavin reductase <-> Flavin reductase-NADPH complex (SABIO-RK)
MetaNetX Reaction: MNXR172436

Homo sapiens: flavin reductase (NADPH) (EC 1.5.1.30), BLVRB (P30043). Source: Initial-rate kinetics of the flavin reductase reaction catalysed by human biliverdin-IXbeta reductase (BVR-B) (PMID 10620517).
  - Flavin reductase + NADPH => Flavin reductase-NADPH complex; tissue liver
  - NADPH + Flavin reductase => Flavin reductase-NADPH complex; tissue liver